Regulon: BfrR regulon
Species: Lactobacillus acidophilus NCFM
Database: RegPrecise 3
Biological process: Fructooligosaccharides utilization
Regulator family: LacI
Regulator locus tag: LBA0500
Regulog: BfrR - Lactobacillaceae
Regulator type: Transcription factor
Regulation mode: repressor
Size: 6 genes in 1 operons
Method: comparative genomics reconstruction; positions are relative to the first gene's start codon

Regulated operons:
- bfrE-bfrF-bfrG-bfrA-bfrH-bfrP. Site: AAATTGAAACGTTTCAAAAG at -28 (score 6.4). Genes: bfrE (LBA0502): Fructooligosaccharides ABC transporter, substrate-binding protein; bfrF (LBA0503): Fructooligosaccharides ABC transporter, permease protein 1; bfrG (LBA0504): Fructooligosaccharides ABC transporter, permease protein 2; bfrA (LBA0505): Beta-fructosidases (EC 3.2.1.26); bfrH (LBA0506): Fructooligosaccharides ABC transporter, ATP-binding protein; bfrP (LBA0507): Predicted fructooligosaccharides phosphorylase.
